Relations of Homo sapiens CSF3R in Comparative Toxicogenomics Database, through Pathway Commons

CSF3R is affected by 3-phenoxybenzoic acid [PMID 29945211]; N-acetyl-L-cysteine [PMID 29945211]; acetylsalicylic acid [PMID 15928584]; aflatoxin B1 [PMID 27153756]; all-trans-retinoic acid [PMID 7579340, 12441127, 16054129, 29945211, 33167477]; atrazine [PMID 18585445]; benzo[a]pyrene [PMID 27901495]; beta-naphthoflavone [PMID 32858204]; bis(2-chloroethyl) sulfide [PMID 16173061]; calcitriol [PMID 26485663]; cisplatin [PMID 27594783]; cyclosporin A [PMID 25562108]; cypermethrin [PMID 29945211]; ethylparaben [PMID 37690743]; fluorotelomer alcohol [PMID 30794351]; indirubin [PMID 16115123]; methotrexate [PMID 17400583]; nickel sulfate [PMID 17382205]; ozone [PMID 35430440]; paracetamol [PMID 22230336, 26690555]; paraquat [PMID 35182771]; quercetin [PMID 21632981]; rotenone [PMID 36586010]; tetrathiomolybdate(2-) [PMID 37290678]; triphenyltin analog [PMID 12788061].
CSF3R is affected by valproic acid [PMID 23527032, 29154799].